D-alanine biosynthesis in Francisella tularensis subsp. holarctica (strain LVS)

Class: Amino-acid biosynthesis

Sub-pathway: D-alanine from L-alanine
Step 1 of 1: Alanine racemase, gene alr (FTL_1338), UniProt Q2A2P9, EC 5.1.1.1
  L-alanine = D-alanine [RHEA:20249]
  Cofactors: pyridoxal 5'-phosphate
  Evidence for the pathway: by sequence model
